30-oxo-beta-amyrin (cpd35812) in ModelSEED biochemistry

formula C30H48O2, charge 0, mass 440.708; SMILES CC1(C)C2CC[C@]3(C)C(CC=C4C5C[C@@](C)(C=O)CC[C@]5(C)CC[C@]43C)[C@@]2(C)CC[C@@H]1O; InChIKey XORQOFPOXJLPPB-CQYSPVIFSA-N

MetaCyc CPD-21333

Formed in:
- O2 + Reduced flavin + 30-hydroxy-beta-amyrin <=> 2 H2O + H+ + Flavin + 30-oxo-beta-amyrin (rxn47407)
Consumed in:
- O2 + Reduced flavin + 30-oxo-beta-amyrin <=> H2O + 2 H+ + Flavin + 11-deoxoglycyrrhetinate (rxn41000)